Leuprolide
Rattus norvegicus, Comparative Toxicogenomics Database, MeSH D016729

Leuprolide results in decreased expression of protein:
- CXCL8, Il6, Mmp2, Mmp9, Tnf, Vegfa (PMID 25462211)

Leuprolide results in increased expression of mRNA:
- Bcl2, Cycs (PMID 18829022)

Interactions in context:
- Leuprolide inhibits the reaction [Resveratrol results in decreased expression of CXCL8 protein] (PMID 25462211)
- Resveratrol inhibits the reaction [Leuprolide results in decreased expression of CXCL8 protein] (PMID 25462211)
- Leuprolide inhibits the reaction [Resveratrol results in decreased expression of IL6 protein] (PMID 25462211)
- Resveratrol inhibits the reaction [Leuprolide results in decreased expression of IL6 protein] (PMID 25462211)
- Leuprolide inhibits the reaction [Resveratrol results in decreased expression of MMP2 protein] (PMID 25462211)
- Resveratrol inhibits the reaction [Leuprolide results in decreased expression of MMP2 protein] (PMID 25462211)
- Leuprolide inhibits the reaction [Resveratrol results in decreased expression of MMP9 protein] (PMID 25462211)
- Resveratrol inhibits the reaction [Leuprolide results in decreased expression of MMP9 protein] (PMID 25462211)
- Leuprolide inhibits the reaction [Resveratrol results in decreased expression of TNF protein] (PMID 25462211)
- Resveratrol inhibits the reaction [Leuprolide results in decreased expression of TNF protein] (PMID 25462211)
- Leuprolide inhibits the reaction [Resveratrol results in decreased expression of VEGFA protein] (PMID 25462211)
- Resveratrol inhibits the reaction [Leuprolide results in decreased expression of VEGFA protein] (PMID 25462211)

Effects on cell and tissue processes:
- Leuprolide results in increased apoptotic process, in Penis, Endothelial Cells (PMID 14685795)
- Leuprolide inhibits the reaction [1,2-dibromo-3-chloropropane results in decreased spermatogenesis], in Testis (PMID 14514963)
